Reaction: NADP(+) + trans-(S)-nicotine N(1')-oxide + H2O = (S)-nicotine + O2 + NADPH
Mass and charge balanced.
Compounds:
- NADP(+) (MNXM5; chebi:58349), C21H25N7O17P3, charge -3, SMILES NC(=O)C1=CC=C[N+]([C@@H]2O[C@H](COP(=O)([O-])OP(=O)([O-])OC[C@H]3O[C@@H](N4C=NC5=C4N=CN=C5N)[C@H](OP(=O)([O-])[O-])[C@@H]3O)[C@@H](O)[C@H]2O)=C1
- trans-(S)-nicotine N(1')-oxide (MNXM727506; chebi:142660), C10H14N2O, charge 0, SMILES C[N@+]1([O-])CCC[C@H]1C1=CN=CC=C1
- H2O (WATER; mnx:WATER), H2O, charge 0, SMILES [H]O[H]
- (S)-nicotine (MNXM727560; chebi:59806), C10H15N2, charge 1, SMILES C[NH+]1CCC[C@H]1C1=CN=CC=C1
- O2 (MNXM735438; chebi:15379), O2, charge 0, SMILES O=O
- NADPH (MNXM738702; chebi:57783), C21H26N7O17P3, charge -4, SMILES NC(=O)C1=CN([C@@H]2O[C@H](COP(=O)([O-])OP(=O)([O-])OC[C@H]3O[C@@H](N4C=NC5=C4N=CN=C5N)[C@H](OP(=O)([O-])[O-])[C@@H]3O)[C@@H](O)[C@H]2O)C=CC1

The same reaction in each source database:
- MetaCyc: (S)-nicotine + NADPH + dioxygen => trans-(S)-nicotine N1'-oxide + NADP+ + H2O
- Rhea: (S)-nicotine + NADPH + O2 = trans-(S)-nicotine N(1')-oxide + NADP(+) + H2O
- ModelSEED: NADPH + O2 + Nicotine = H2O + NADP + nicotine N'-oxide

Names: RXN66-81.c; RXN66-81; reac_1259; RXN66-81.d; RXN66-81.n; RXN66-81.r; RXN66-81.w; flavin-containing monooxygenase
EC numbers: 1.14.13.8 (flavin-containing monooxygenase)
Source identifiers: MetaCyc RXN66-81, Rhea 58720, ModelSEED rxn26996, ModelSEED rxn31049, ModelSEED rxn38683, ModelSEED rxn38684, ModelSEED rxn38685, ModelSEED rxn38686
MetaNetX MNXR123801
